MetaCyc pathway: L-glutamate biosynthesis IV

1 reaction in ModelSEED biochemistry, ordered through shared intermediates.

1. rxn00069 | L-glutamate:NAD+ oxidoreductase (transaminating) | NAD + 2 L-Glutamate <=> NADH + 2-Oxoglutarate + L-Glutamine + H+ | EC 1.4.1.14; dG'0 11.6 +/- 1.6 kcal/mol (dGPredictor)

Classes: Ammonia Assimilation; L-glutamate Biosynthesis; L-glutamine Biosynthesis; Nitrogen Compound Metabolism; Proteinogenic Amino Acid Biosynthesis; Inorganic Nutrient Metabolism; Amino Acid Biosynthesis; Metabolic Clusters; Degradation/Utilization/Assimilation

Contained in: ammonia assimilation cycle I; superpathway of ammonia assimilation (plants); L-glutamate and L-glutamine biosynthesis